Curated lipid reactions of one Homo sapiens enzyme (SwissLipids):

- 1-hexadecanoyl-2-(9Z-octadecenoyl)-sn-glycero-3-phosphate + H2O => hexadecanoate + H+ + 2-(9Z-octadecenoyl)-sn-glycero-3-phosphate [RHEA:40944]

The entry described above is LIPI (Lipase member I, Q6XZB0), Homo sapiens.